WSB2 as a target of Hedgehog signaling promoted the malignant biological behavior of Xuanwei lung cancer through regulating Wnt/Beta-catenin signaling
WSB2 as a target of Hedgehog signaling promoted the malignant biological behavior of Xuanwei lung cancer through regulating Wnt/β-catenin signaling. Xueqiang Wei, et al. Transl Cancer Res. 2020 Dec;9(12):7394-7404. PMC8799109, F5

Schematic overview of the potential pathway involved in the functional role of WSB2 in Xuanwei lung cancer. Upregulation of WSB2 promoted cell proliferation, EMT, invasion and cell cycle progression, and inhibited apoptosis of lung cancer in Xuanwei through activation of Wnt/β-Catenin Signaling by elevating expression of c-Myc and β-catenin. (red ↓) inhibit, (blue ↓) promote. WSB2, WD repeat and SOCS box containing protein 2; EMT, epithelial-mesenchymal transition.

Text mining of the figure suggests these Mus musculus genes: Myc, Wsb2, Ctnnb1
